Transcription factor: ZBTB2 (zinc finger and BTB domain containing 2)
Species: Homo sapiens
Database: OmniPath curated transcription factor targets

Targets, with the resources that list them (4):
- ARF1 (ARF GTPase 1): CollecTRI, DoRothEA, TRRUST; PMID 19380588
- CDKN1A (cyclin dependent kinase inhibitor 1A): CollecTRI, DoRothEA, GOA, TRRUST; PMID 19380588
- MDM2 (MDM2 proto-oncogene): CollecTRI, DoRothEA, TRRUST; PMID 19380588
- TP53 (tumor protein p53): CollecTRI, DoRothEA, GEREDB, TRRUST; PMID 19380588
